MNXR207327: reaction in the MetaNetX namespace

Reaction: 2-succinyl-6-hydroxycyclohexa-2,4-diene-1-carboxylic acid (MNXM727527) [side 1] = 2-succinyl-6-hydroxycyclohexa-2,4-diene-1-carboxylic acid (MNXM727527) [side 2]
Mass and charge balanced. Transport between compartments.

The same reaction in each source database:
- VMH t2SHCHC: 2-Succinyl-6-hydroxy-2,4-cyclohexadiene-1-carboxylate [extracellular] => 2-Succinyl-6-hydroxy-2,4-cyclohexadiene-1-carboxylate [cytosol]
